A KEGG ortholog group

Functional classification:
  KEGG Orthology (KO) > Brite Hierarchies > Protein families: signaling and cellular processes > Prokaryotic defense system
  Prokaryotic defense system > Toxin-antitoxin system (TA system) > Type II TA system > VapC-VapB

The ortholog described above: ribonuclease VapC4/5/8
KEGG ortholog K28149
Symbol: vapC4_5_8
EC: 3.1.-.-

Genes in model organisms:
  Mycobacterium tuberculosis H37Rv: vapC4, vapC5, vapC8

Cross-references:
  COG: COG1487

References:
  Gupta A. Killing activity and rescue function of genome-wide toxin-antitoxin loci of Mycobacterium tuberculosis. FEMS Microbiol Lett 290:45-53 (2009) doi:10.1111/j.1574-6968.2008.01400.x
  Miallau L et al. Structure and proposed activity of a member of the VapBC family of toxin-antitoxin systems. VapBC-5 from Mycobacterium tuberculosis. J Biol Chem 284:276-283 (2009) doi:10.1074/jbc.M805061200
  Pandey DP and Gerdes K. Toxin-antitoxin loci are highly abundant in free-living but lost from host-associated prokaryotes. Nucleic Acids Res 33:966-76 (2005) doi:10.1093/nar/gki201
